MNXR156414: Exit of 6-hydroxy-fluvastatin-glucuronide into hepatic vein for excretion in urine

Reaction: 6-hydroxy-fluvastatin-glucuronide [side 1] = 6-hydroxy-fluvastatin-glucuronide [side 2]
Mass and charge balanced. Transport between compartments.
Compounds:
- 6-hydroxy-fluvastatin-glucuronide (MNXM744473; biggM:6ohfvsglu), C30H33FNNaO11, charge 0, SMILES CC(C)N1C2=CC=CC(OC3OC(C(=O)O)C(O)C(O)C3O)=C2C(C2=CC=C(F)C=C2)=C1C=CC(O)CC(O)CC(=O)O[Na]

The same reaction in each source database:
- BiGG 6OHFVSGLUitr: 6-hydroxy-fluvastatin-glucuronide [endoplasmic reticulum] = 6-hydroxy-fluvastatin-glucuronide [cytosol]
- BiGG 6OHFVSGLUtev (Exit of 6-hydroxy-fluvastatin-glucuronide into hepatic vein for excretion in urine): 6-hydroxy-fluvastatin-glucuronide [extracellular] = 6-hydroxy-fluvastatin-glucuronide [cytosol]
- BiGG EX_6ohfvsglu_e (Exchange reaction for 6-hydroxy-fluvastatin-glucuronide in hepatic vein): 6-hydroxy-fluvastatin-glucuronide [model boundary] = 6-hydroxy-fluvastatin-glucuronide [extracellular]
